Organism: Mus musculus
Source: TRRUST v2
Content: regulatory links found by sentence-based text mining and checked by hand

Activated targets (10):
- Foxj1 (forkhead box J1): PMID 17347682
- Hcrtr2 (hypocretin (orexin) receptor 2): PMID 24011076
- Pax8 (paired box 8): PMID 20470391
- Prdm13 (PR domain containing 13): PMID 25546159
- Scgb1a1 (secretoglobin, family 1A, member 1): PMID 12161423, 17347682
- Sftpb (surfactant associated protein B): PMID 19906647, 25079229
- Sftpc (surfactant associated protein C): PMID 14645514, 17347682, 20553735, 9407049, 11733512
- Shh (sonic hedgehog signaling molecule): PMID 23444355
- Sox17 (SRY (sex determining region Y)-box 17): PMID 17347682
- Wnt7b (WNT family member 7B): PMID 11914369

Targets, direction not stated (1):
- Abca3 (ATP-binding cassette, sub-family A member 3): PMID 17890326

Transcription factor: Nkx2-1 (NK2 homeobox 1)
